pathway: Peptidoglycan biosynthesis

ModelSEED model template for fungi. Each reaction is followed by the functional roles that bring it into a model.

ATP + 2 D-Alanine => ADP + Phosphate + H+ + Ala-Ala (rxn00851; conditional)
ATP + Ala-Ala + UDP-N-acetylmuramoyl-L-alanyl-D-glutamyl-L-lysine <=> ADP + Phosphate + H+ + UDP-N-acetylmuramoyl-L-alanyl-D-glutamyl-L-lysyl-D-alanyl-D-alanine (rxn03140; conditional)
ATP + L-Lysine + UDP-N-acetylmuramoyl-L-alanyl-D-glutamate <=> ADP + Phosphate + H+ + UDP-N-acetylmuramoyl-L-alanyl-D-glutamyl-L-lysine (rxn02009; conditional)
ATP + L-Lysine + UDP-N-acetylmuramoyl-L-alanyl-D-glutamate <=> ADP + Phosphate + H+ + UDP-N-acetylmuramoyl-L-alanyl-gamma-D-glutamyl-L-lysine (rxn02010; gapfilling)
ATP + Ala-Ala + UDP-N-acetylmuramoyl-L-alanyl-gamma-D-glutamyl-L-lysine <=> ADP + Phosphate + H+ + UDPMurAc(oyl-L-Ala-D-gamma-Glu-L-Lys-D-Ala-D-Ala) (rxn03141; gapfilling)
Undecaprenylphosphate + UDPMurAc(oyl-L-Ala-D-gamma-Glu-L-Lys-D-Ala-D-Ala) <=> UMP + MurAc(oyl-L-Ala-D-gamma-Glu-L-Lys-D-Ala-D-Ala)-diphospho- undecaprenol (rxn03903; conditional)
  requires: Phospho-N-acetylmuramoyl-pentapeptide-transferase (EC 2.7.8.13)
UDP-N-acetylglucosamine + MurAc(oyl-L-Ala-D-gamma-Glu-L-Lys-D-Ala-D-Ala)-diphospho- undecaprenol <=> UDP + H+ + Undecaprenyl-diphospho-N-acetylmuramoyl-(N-acetylglucosamine)-L-alanyl-gamma-D-glutamyl-L-lysyl-D-alanyl-D-alanine (rxn03933; conditional)
  requires: UDP-N-acetylglucosamine--N-acetylmuramyl-(pentapeptide) pyrophosphoryl-undecaprenol N-acetylglucosamine transferase (EC 2.4.1.227)
ATP + NH3 + Undecaprenyl-diphospho-N-acetylmuramoyl-(N-acetylglucosamine)-L-alanyl-gamma-D-glutamyl-L-lysyl-D-alanyl-D-alanine => ADP + Phosphate + H+ + Undecaprenyl-diphospho-N-acetylmuramoyl-(N-acetylglucosamine)-L-alanyl-D-isoglutaminyl-L-lysyl-D-alanyl-D-alanine (rxn03407; conditional)
  requires: Glutamine synthetase type I (EC 6.3.1.2)
ATP + Undecaprenol <=> ADP + H+ + Undecaprenylphosphate (rxn03900; conditional)
Undecaprenylphosphate + UDP-N-acetylmuramoyl-L-alanyl-D-glutamyl-6-carboxy-L-lysyl-D-alanyl- D-alanine <=> UMP + Undecaprenyl-diphospho-N-acetylmuramoyl-L-alanyl-D-glutamyl-meso-2-6-diaminopimeloyl-D-alanyl-D-alanine (rxn03904; conditional)
  requires: Phospho-N-acetylmuramoyl-pentapeptide-transferase (EC 2.7.8.13)
UDP-N-acetylglucosamine + Undecaprenyl-diphospho-N-acetylmuramoyl-L-alanyl-D-glutamyl-meso-2-6-diaminopimeloyl-D-alanyl-D-alanine <=> UDP + H+ + Undecaprenyl-diphospho-N-acetylmuramoyl--N-acetylglucosamine-L-ala-D-glu-meso-2-6-diaminopimeloyl-D-ala-D-ala (rxn03408; conditional)
  requires: UDP-N-acetylglucosamine--N-acetylmuramyl-(pentapeptide) pyrophosphoryl-undecaprenol N-acetylglucosamine transferase (EC 2.4.1.227)
H2O + Bactoprenyl diphosphate => Phosphate + H+ + Undecaprenylphosphate (rxn03901; conditional)
  requires: Undecaprenyl-diphosphatase (EC 3.6.1.27)